Possible Homo sapiens genes, matched automatically to the figure's text: NR5A2, PPARA, NANOG, RXRA

Caption: Pharmacological regulation of pluripotency circuitry establishment during cellular reprogramming via the FEN-stimulated PPARα regulatory pathway. Nr5a2 increased by FEN may interact with Nr0b1 and function in Oct4 upregulation together, resulting in the target activation of Oct4 itself, Rex1, and Nanog. Nanog was also identified as a direct target of PPARα and then transcriptionally activated with or without coactivators.
Paper: Peroxisome Proliferator-Activated Receptor α Agonist and Its Target Nanog Cooperate to Induce Pluripotency. Jungwoon Lee, et al. J Clin Med. 2018 Dec;7(12):488. PMC6306698, Figure 6
Pathway figure: Pharmacological regulation of pluripotency circuitry establishment during cellular reprogramming via the FEN-stimulated PPARA regulatory pathway
